MNXR194467: reaction in the MetaNetX namespace

Reaction: reduced [NADPH--hemoprotein reductase] (MNXM1090405) + (-)-casbene (MNXM1120399) + O2 (MNXM735438) = oxidized [NADPH--hemoprotein reductase] (MNXM1090406) + 4-hydroxycasbene (MNXM1119548) + H2O (WATER)
Not balanced or not checked.
Compounds:
- reduced [NADPH--hemoprotein reductase] (MNXM1090405; rheaG:11964)
- (-)-casbene (MNXM1120399; chebi:157595), C20H32, charge 0, SMILES C/C1=C\CC/C(C)=C/[C@@H]2[C@H](CC/C(C)=C/CC1)C2(C)C
- O2 (MNXM735438; chebi:15379), O2, charge 0, SMILES O=O
- oxidized [NADPH--hemoprotein reductase] (MNXM1090406; rheaG:11965)
- 4-hydroxycasbene (MNXM1119548; chebi:156578), C20H32O, charge 0, SMILES C/C1=C\CC(O)/C(C)=C/[C@@H]2[C@H](CC/C(C)=C/CC1)C2(C)C
- H2O (WATER; mnx:WATER), H2O, charge 0, SMILES [H]O[H]

The same reaction in each source database:
- Rhea 65588: (-)-casbene + reduced [NADPH--hemoprotein reductase] + O2 = 4-hydroxycasbene + oxidized [NADPH--hemoprotein reductase] + H2O + H(+)
